Organism: Homo sapiens
Category: Metabolite Pathway / Metabolic

## Description
Phosphatidylcholines (PC) are a class of phospholipids that incorporate a phosphocholine headgroup into a diacylglycerol backbone. They are the most abundant phospholipid in eukaryotic cell membranes and has both structural and signalling roles. In eukaryotes, there exist two phosphatidylcholine biosynthesis pathways: the Kennedy pathway and the methylation pathway. The Kennedy pathway begins with the direct phosphorylation of free choline into phosphocholine followed by conversion into CDP-choline and subsequently phosphatidylcholine. It is the major synthesis route in animals. The methylation pathway involves the 3 successive methylations of phosphatidylethanolamine to form phosphatidylcholine. The first reaction of the Kennedy pathway involves the cytosol-localized enzyme choline/ethanolamine kinase catalyzing the conversion of choline into phosphocholine. Second, choline-phosphate cytidylyltransferase, localized to the endoplasmic reticulum membrane, catalyzes the conversion of phosphocholine to CDP-choline. Last, choline/ethanolaminephosphotransferase catalyzes phosphatidylcholine biosynthesis from CDP-choline. It requires either magnesium or manganese ions as cofactors. A parallel Kennedy pathway forms phosphatidylethanolamine from ethanolamine - the only difference being a different enzyme, ethanolamine-phosphate cytidylyltransferase, catalyzing the second step. Phosphatidylethanolamine is also synthesized from phosphatidylserine in the mitochondrial membrane by phosphatidylserine decarboxylase. Phosphatidylethanolamine funnels into the methylation pathway in which phosphatidylethanolamine N-methyltransferase (PEMT) then catalyzes three sequential N-methylation steps to convert phosphatidylethanolamine to phosphatidylcholine. PEMT uses S-adenosyl-L-methionine as a methyl donor.

## Proteins
Phosphatidylethanolamine N-methyltransferase (PEMT, Q9UBM1); Phosphatidylserine decarboxylase proenzyme (PISD, Q9UG56); Ethanolamine-phosphate cytidylyltransferase (PCYT2, Q99447); Choline/ethanolaminephosphotransferase 1 (CEPT1, Q9Y6K0); Choline kinase alpha (CHKA, P35790); Choline-phosphate cytidylyltransferase A (PCYT1A, P49585)

## Metabolites
Adenosine diphosphate; Adenosine triphosphate; CDP-Choline; CDP-Ethanolamine; Carbon dioxide; Choline; Cytidine monophosphate; Cytidine triphosphate; DG(13M5/11D5/0:0); Ethanolamine; Hydrogen Ion; O-Phosphoethanolamine; PC(13M5/11D5); PE(13M5/11D5); PE-NMe(13M5/11D5); PE-NMe2(13M5/11D5); PS(13M5/11D5); Phosphorylcholine; Pyrophosphate; S-Adenosylhomocysteine; S-Adenosylmethionine

## Steps
1. Ethanolamine + Adenosine triphosphate => Adenosine diphosphate + Hydrogen Ion + O-Phosphoethanolamine; catalyst: Choline kinase alpha (CHKA); EC 2.7.1.82
2. Cytidine triphosphate + O-Phosphoethanolamine => CDP-Ethanolamine + Pyrophosphate; catalyst: Ethanolamine-phosphate cytidylyltransferase (PCYT2); EC 2.7.7.14
3. CDP-Ethanolamine + DG(13M5/11D5/0:0) => Cytidine monophosphate + PE(13M5/11D5); catalyst: Choline/ethanolaminephosphotransferase 1 (CEPT1)
4. PE(13M5/11D5) + S-Adenosylmethionine => S-Adenosylhomocysteine + PE-NMe(13M5/11D5); catalyst: Phosphatidylethanolamine N-methyltransferase (PEMT)
5. PE-NMe(13M5/11D5) + S-Adenosylmethionine => PE-NMe2(13M5/11D5) + S-Adenosylhomocysteine; catalyst: Phosphatidylethanolamine N-methyltransferase (PEMT); EC 2.1.1.71
6. PE-NMe2(13M5/11D5) + S-Adenosylmethionine => S-Adenosylhomocysteine + PC(13M5/11D5); catalyst: Phosphatidylethanolamine N-methyltransferase (PEMT); EC 2.1.1.71
7. Choline + Adenosine triphosphate => Adenosine diphosphate + Phosphorylcholine; catalyst: Choline kinase alpha (CHKA)
8. Cytidine triphosphate + Phosphorylcholine => CDP-Choline + Pyrophosphate; catalyst: Choline-phosphate cytidylyltransferase A (PCYT1A); EC 2.7.7.15
9. DG(13M5/11D5/0:0) + CDP-Choline => Cytidine monophosphate + PC(13M5/11D5) + Hydrogen Ion; catalyst: Choline/ethanolaminephosphotransferase 1 (CEPT1)
10. PS(13M5/11D5) => Carbon dioxide + PE(13M5/11D5); catalyst: Phosphatidylserine decarboxylase proenzyme (PISD)

## References
PMID 19915674, PMID 22791820, PMID 10893425, PMID 24387990, PMID 24387991, PMID 7918629, PMID 9083101, PMID 14702039

Pathway: Phosphatidylcholine Biosynthesis PC(13M5/11D5) (SMP0030305, PW031187)